HOXB3: pathway-derived functional interactions
Reactome functional interaction network. Organism: Homo sapiens.

- HOXB3 acts on [expression control] NKX2-1.
- HOXB3 inhibits (-) and is acted on by [activation, inhibition] ASH2L, DPY30, EP300, H3-3A, H3C1, H3C15, H4C1, HOXB1, KDM6A, KMT2C, KMT2D, MEIS1, NCOA3, NCOA6, PAGR1, PAXIP1, PBX1, PIAS2, PKNOX1, POLR2A, POLR2B, POLR2C, POLR2D, POLR2E, POLR2F, POLR2G, POLR2H, POLR2I, POLR2J, POLR2K, POLR2L, RARA, RARG, RBBP5, RXRA, WDR5.
- HOXB3 is acted on by [expression control] SUZ12, TCF12.
- HOXB3 is functionally linked, without direction, to [same reaction] EGR2.